Text mining of the figure suggests these Homo sapiens genes: ADSL, PPAT, SLC1A5, SLC7A5

Caption: The glutamine metabolic pathway and its key inhibitors. Glutamine is essential for various cellular processes, acting as a carbon source for TCA cycle replenishment, supporting nucleotide biosynthesis, and contributing to glutathione synthesis for redox balance. CB‐839, V‐9302, and JPH203 inhibit GLS1, SLC1A5, and SLC7A5, respectively. DON and its prodrugs, JHU‐083 and DRP‐104, competitively bind to the glutamine active site, forming a covalent adduct that irreversibly inhibits glutamine‐metabolizing enzymes
Paper: The Landscape of Cancer Metabolism as a Therapeutic Target. Kenji Ohshima, et al. Pathol Int. 2025 Jun 24;75(8). PMC12379188, F2
Pathway figure: Glutamine metabolic pathway and its key inhibitors
